Causal activity model. Organism: Mus musculus.

Other statements:
- Flicr (acts upstream of or within gene expression; acts upstream of or within cellular response to interleukin-2; acts upstream of or within chromatin organization; acts upstream of or within immune response) [PMID 28396406]

Gene products: Flicr

Model: Flicr PMID:28396406